Glucose uptake and lactate release induced by efferocytosis
KEGG network element N01784, Homo sapiens
Type: Reference

[Definition]
SGK1 -> SLC2A1 -- Glc(outer) -> Glc(inner) >> Lactate(inner) -- SLC16A1 -> Lactate(outer)

[Steps]
Step 1: SGK1 activates SLC2A1.
Step 2: SLC2A1 binds Glc(outer) (D-Glucose).
Step 3: Glc(outer) leads to Glc(inner) (D-Glucose).
Step 4: Glc(inner) leads to Lactate(inner) ((S)-Lactate).
Step 5: Lactate(inner) is converted or moved to Lactate(outer) ((S)-Lactate) by SLC16A1.

[Metabolites]
D-Glucose (C00031)
(S)-Lactate (C00186)

[Genes]
SGK1; serum/glucocorticoid regulated kinase 1 (GeneID 6446)
SLC2A1; solute carrier family 2 member 1 (GeneID 6513)
SLC16A1; solute carrier family 16 member 1 (GeneID 6566)

[Network maps]
Efferocytosis (nt06535)

[Pathways]
Efferocytosis (hsa04148)

[References]
Morioka S et al. Efferocytosis induces a novel SLC program to promote glucose uptake and lactate release. Nature 563:714-718 (2018) PMID:30464343
Mehrotra P and Ravichandran KS. Drugging the efferocytosis process: concepts and opportunities. Nat Rev Drug Discov 21:601-620 (2022) PMID:35650427
Yurdagul A Jr. Metabolic Consequences of Efferocytosis and its Impact on Atherosclerosis. Immunometabolism 3:e210017 (2021) PMID:33927896
